ModelSEED biochemistry: reactions without an EC number (Secondary Database) (part 12 of 15)

2686 reactions.

rxn13507 | Mycolic-Acid-Condensation | H2O + carboxy hexacosanoyl-CoA + alpha-meroacyl-1-AMP <=> CoA + CO2 + AMP + alpha-meroacyl-1-mycolate | not balanced as written (CI:-2)
rxn13508 | Mycolic-Acid-Condensation | H2O + carboxy hexacosanoyl-CoA + keto-meroacid-3-AMP <=> CoA + CO2 + AMP + keto-meroacid-3-mycolate | BiGG MYCON10; not balanced as written (CI:-2)
rxn13509 | Mycolic-Acid-Condensation | H2O + carboxy hexacosanoyl-CoA + alpha-meroacyl-3-AMP <=> CoA + CO2 + AMP + alpha-meroacyl-3-mycolate | not balanced as written (CI:-2)
rxn13510 | Mycolic-Acid-Condensation | H2O + carboxy hexacosanoyl-CoA + cis-cyclopropane-methoxy-meroacid-1-AMP <=> CoA + CO2 + AMP + cis-cyclopropane-methoxy-meroacid-1-mycolate | not balanced as written (CI:-2)
rxn13511 | Mycolic-Acid-Condensation | H2O + carboxy hexacosanoyl-CoA + trans-cyclopropane-methoxy-meroacid-1-AMP <=> CoA + CO2 + AMP + trans-cyclopropane-methoxy-meroacid-1-mycolate | not balanced as written (CI:-2)
rxn13512 | Mycolic-Acid-Condensation | H2O + carboxy hexacosanoyl-CoA + methoxy-meroacyl-AMP-2 <=> CoA + CO2 + AMP + methoxy-meroacid-2-mycolate | not balanced as written (CI:-2)
rxn13513 | Mycolic-Acid-Condensation | H2O + carboxy hexacosanoyl-CoA + cis-39-C58oyl-AMP <=> CoA + CO2 + AMP + methoxy-meroacid-3-mycolate | BiGG MYCON6; not balanced as written (CI:-2)
rxn13514 | Mycolic-Acid-Condensation | H2O + carboxy hexacosanoyl-CoA + cis-cyclopropane-keto-meroacid-1-AMP <=> CoA + CO2 + AMP + cis-cyclopropane-keto-meroacid-1-mycolate | BiGG MYCON7; not balanced as written (CI:-2)
rxn13515 | Mycolic-Acid-Condensation | H2O + carboxy hexacosanoyl-CoA + trans-cyclopropane-keto-meroacid-1-AMP <=> CoA + CO2 + AMP + trans-cyclopropane-keto-meroacid-1-mycolate | BiGG MYCON8; not balanced as written (CI:-2)
rxn13516 | Mycolic-Acid-Condensation | H2O + carboxy hexacosanoyl-CoA + keto-meroacid-2-AMP <=> CoA + CO2 + AMP + keto-meroacid-2-mycolate | BiGG MYCON9; not balanced as written (CI:-2)
rxn13517 | penta-acyl-trehalose-synthesis | 5 H+ + TRHL + ocdca + 4 tri-methyl-lignoceric-acid-TB <=> 5 H2O + penta-acyl trehalose
rxn13518 | phospholipase-C | H2O + phosphatidyl-1D-myo-inositol-C160 <=> H+ + Inositol 1-phosphate + 1,2-Diacyl-sn-glycerol dihexadecanoyl
rxn13519 | Polyphosphate-glucokinase-reversible | D-Glucose + Triphosphate <=> PPi + H+ + D-glucose-6-phosphate | BiGG PPGKr
rxn13520 | PPM-mycolate-synthase | H+ + alpha-meroacyl-1-mycolate + Polyprenyl-mannose <=> H2O + alpha-meroacyl-1-mycolate-ppm
rxn13521 | PPM-mycolate-synthase | H+ + keto-meroacid-3-mycolate + Polyprenyl-mannose <=> H2O + keto-meroacid-3-mycolate-ppm | BiGG PPMMS10
rxn13522 | PPM-mycolate-synthase | H+ + alpha-meroacyl-3-mycolate + Polyprenyl-mannose <=> H2O + alpha-meroacyl-3-mycolate-ppm
rxn13523 | PPM-mycolate-synthase | H+ + cis-cyclopropane-methoxy-meroacid-1-mycolate + Polyprenyl-mannose <=> H2O + cis-cyclopropane-methoxy-meroacid-1-mycolate-ppm
rxn13524 | PPM-mycolate-synthase | H+ + Polyprenyl-mannose + trans-cyclopropane-methoxy-meroacid-1-mycolate <=> H2O + trans-cyclopropane-methoxy-meroacid-1-mycolate-ppm
rxn13525 | PPM-mycolate-synthase | H+ + methoxy-meroacid-2-mycolate + Polyprenyl-mannose <=> H2O + methoxy-meroacid-2-mycolate-ppm
rxn13526 | PPM-mycolate-synthase | H+ + methoxy-meroacid-3-mycolate + Polyprenyl-mannose <=> H2O + methoxy-meroacid-3-mycolate-ppm | BiGG PPMMS6
rxn13527 | PPM-mycolate-synthase | H+ + cis-cyclopropane-keto-meroacid-1-mycolate + Polyprenyl-mannose <=> H2O + cis-cyclopropane-keto-meroacid-1-mycolate-ppm | BiGG PPMMS7
rxn13528 | PPM-mycolate-synthase | H+ + Polyprenyl-mannose + trans-cyclopropane-keto-meroacid-1-mycolate <=> H2O + trans-cyclopropane-keto-meroacid-1-mycolate-ppm | BiGG PPMMS8
rxn13529 | PPM-mycolate-synthase | H+ + keto-meroacid-2-mycolate + Polyprenyl-mannose <=> H2O + keto-meroacid-2-mycolate-ppm | BiGG PPMMS9
rxn13530 | Polyprenol-monophosphomannose-synthase | GDP-mannose + DMAPP <=> GDP + Polyprenyl-mannose
rxn13531 | Peptidoglycan-subunit-synthesis | Undecaprenyl-diphospho-N-acetylmuramoyl-(N-acetylglucosamine)-L-alanyl-D-glutamyl-L-lysyl-D-alanyl-D-alanine <=> Bactoprenyl diphosphate + peptidoglycan-subunit--for-Mycobacterium-tuberculosis-TB1 | not balanced as written (CI:-2)
rxn13532 | Peptidoglycan-subunit-synthesis | Undecaprenyl-diphospho-N-acetylmuramoyl-(N-acetylglucosamine)-L-alanyl-gamma-D-glutamyl-L-lysyl-D-alanyl-D-alanine <=> Bactoprenyl diphosphate + peptidoglycan-subunit--for-Mycobacterium-tuberculosis-TB2 | not balanced as written (CI:-2)
rxn13533 | trehalose-dimycolate-synthesis | alpha1-trehalose-monomyclolate + cis-methoxy1-trehalose-monomyclolate <=> TRHL + trehalose-dimycolate--alpha-mycolate--methoxymycolate-tdm1
rxn13534 | trehalose-dimycolate-synthesis | alpha1-trehalose-monomyclolate + trans-methoxy-1-trehalose-monomyclolate <=> TRHL + trehalose-dimycolate--alpha-mycolate--methoxymycolate-tdm2
rxn13535 | trehalose-dimycolate-synthesis | alpha1-trehalose-monomyclolate + cis-keto1-trehalose-monomyclolate <=> TRHL + trehalose-dimycolate--alpha-mycolate--ketomycolate-tdm3
rxn13536 | trehalose-dimycolate-synthesis | alpha1-trehalose-monomyclolate + trans-keto-1-trehalose-monomyclolate <=> TRHL + trehalose-dimycolate--alpha-mycolate--methoxymycolate-tdm4
rxn13537 | tetra-mycolyl-hexaarabinose-synthesis | TRHL + trehalose-dimycolate--alpha-mycolate--methoxymycolate-tdm1 + trehalose-dimycolate--alpha-mycolate--methoxymycolate-tdm2 <=> 2 H2O + tetramycolyl-hexaarabinoside--tdm1--tdm2-tre---Mtb
rxn13538 | tetra-mycolyl-hexaarabinose-synthesis | TRHL + trehalose-dimycolate--alpha-mycolate--methoxymycolate-tdm1 + trehalose-dimycolate--alpha-mycolate--ketomycolate-tdm3 <=> 2 H2O + tetramycolyl-hexaarabinoside--tdm1--tdm3--tre---Mtb
rxn13539 | tetra-mycolyl-hexaarabinose-synthesis | TRHL + trehalose-dimycolate--alpha-mycolate--methoxymycolate-tdm1 + trehalose-dimycolate--alpha-mycolate--methoxymycolate-tdm4 <=> 2 H2O + tetramycolyl-hexaarabinoside--tdm1--tdm4--tre---Mtb
rxn13540 | tetra-mycolyl-hexaarabinose-synthesis | TRHL + trehalose-dimycolate--alpha-mycolate--methoxymycolate-tdm2 + trehalose-dimycolate--alpha-mycolate--ketomycolate-tdm3 <=> 2 H2O + tetramycolyl-hexaarabinoside--tdm2--tdm3--tre---Mtb
rxn13541 | tetra-mycolyl-hexaarabinose-synthesis | TRHL + trehalose-dimycolate--alpha-mycolate--methoxymycolate-tdm2 + trehalose-dimycolate--alpha-mycolate--methoxymycolate-tdm4 <=> 2 H2O + tetramycolyl-hexaarabinoside--tdm2--tdm4--tre---Mtb
rxn13542 | tetra-mycolyl-hexaarabinose-synthesis | TRHL + trehalose-dimycolate--alpha-mycolate--ketomycolate-tdm3 + trehalose-dimycolate--alpha-mycolate--methoxymycolate-tdm4 <=> 2 H2O + tetramycolyl-hexaarabinoside--tdm3--tdm4--tre---Mtb
rxn13543 | tetra-mycolyl-hexaarabinose-synthesis-conglomeration | tetramycolyl-hexaarabinoside--tdm1--tdm2-tre---Mtb <=> tetra-mycolyl-hexa-arabinose-compounds--all | BiGG TMHASFLUX1; not balanced as written (MI:C:-282/H:-539/O:-37|CI:-1)
rxn13544 | tetra-mycolyl-hexaarabinose-synthesis-conglomeration | tetramycolyl-hexaarabinoside--tdm1--tdm3--tre---Mtb <=> tetra-mycolyl-hexa-arabinose-compounds--all | BiGG TMHASFLUX2; not balanced as written (MI:C:-279/H:-531/O:-37|CI:-1)
rxn13545 | tetra-mycolyl-hexaarabinose-synthesis-conglomeration | tetramycolyl-hexaarabinoside--tdm1--tdm4--tre---Mtb <=> tetra-mycolyl-hexa-arabinose-compounds--all | BiGG TMHASFLUX3; not balanced as written (MI:C:-281/H:-535/O:-37|CI:-1)
rxn13546 | tetra-mycolyl-hexaarabinose-synthesis-conglomeration | tetramycolyl-hexaarabinoside--tdm2--tdm3--tre---Mtb <=> tetra-mycolyl-hexa-arabinose-compounds--all | BiGG TMHASFLUX4; not balanced as written (MI:C:-281/H:-535/O:-37|CI:-1)
rxn13547 | tetra-mycolyl-hexaarabinose-synthesis-conglomeration | tetramycolyl-hexaarabinoside--tdm2--tdm4--tre---Mtb <=> tetra-mycolyl-hexa-arabinose-compounds--all | BiGG TMHASFLUX5; not balanced as written (MI:C:-283/H:-539/O:-37|CI:-1)
rxn13548 | tetra-mycolyl-hexaarabinose-synthesis-conglomeration | tetramycolyl-hexaarabinoside--tdm3--tdm4--tre---Mtb <=> tetra-mycolyl-hexa-arabinose-compounds--all | BiGG TMHASFLUX6; not balanced as written (MI:C:-280/H:-531/O:-37|CI:-1)
rxn13549 | trehalose-monomycolate-phosphatase | H2O + alpha1-trehalose-monomyclolate-phosphate <=> Phosphate + H+ + alpha1-trehalose-monomyclolate
rxn13550 | trehalose-monomycolate-phosphatase | H2O + cis-methoxy1-trehalose-monomyclolate-phosphate <=> Phosphate + H+ + cis-methoxy1-trehalose-monomyclolate
rxn13551 | trehalose-monomycolate-phosphatase | H2O + trans-methoxy-1-trehalose-monomyclolate-phosphate <=> Phosphate + H+ + trans-methoxy-1-trehalose-monomyclolate
rxn13552 | trehalose-monomycolate-phosphatase | H2O + cis-keto1-trehalose-monomyclolate-phosphate <=> Phosphate + H+ + cis-keto1-trehalose-monomyclolate
rxn13553 | trehalose-monomycolate-phosphatase | H2O + trans-keto-1-trehalose-monomyclolate-phosphate <=> Phosphate + H+ + trans-keto-1-trehalose-monomyclolate
rxn13554 | trehalose-monomycolate-synthesis | H+ + Trehalose 6-phosphate + alpha-meroacyl-1-mycolate-ppm <=> alpha1-trehalose-monomyclolate-phosphate + Polyprenyl-mannose
rxn13555 | trehalose-monomycolate-synthesis | H+ + Trehalose 6-phosphate + cis-cyclopropane-methoxy-meroacid-1-mycolate-ppm <=> cis-methoxy1-trehalose-monomyclolate-phosphate + Polyprenyl-mannose
rxn13556 | trehalose-monomycolate-synthesis | H+ + Trehalose 6-phosphate + trans-cyclopropane-methoxy-meroacid-1-mycolate-ppm <=> Polyprenyl-mannose + trans-methoxy-1-trehalose-monomyclolate-phosphate
rxn13557 | trehalose-monomycolate-synthesis | H+ + Trehalose 6-phosphate + cis-cyclopropane-keto-meroacid-1-mycolate-ppm <=> cis-keto1-trehalose-monomyclolate-phosphate + Polyprenyl-mannose
rxn13558 | trehalose-monomycolate-synthesis | H+ + Trehalose 6-phosphate + trans-cyclopropane-keto-meroacid-1-mycolate-ppm <=> Polyprenyl-mannose + trans-keto-1-trehalose-monomyclolate-phosphate
rxn13559 | tri-acyl-trehalose-sulfonation | 3 H+ + TRHL + 2 ocdca + tri-methyl-lignoceric-acid-TB <=> 3 H2O + tri-acyl trehalose
rxn13568 | Lipid composition reaction (B. subtilis) | 0.0115188 Phosphatidylglycerol ditetradecanoyl + 0.0466491 Phosphatidylglycerol dihexadecanoyl + 0.0158583 Phosphatidylglycerol dioctadecanoyl + 0.0176025 Triglucosyl-1,2 dipalmitoylglycerol + 0.00423439 Triglucosyl-1,2 dimyristoylglycerol + 0.00612218 Triglucosyl-1,2 distearoylglycerol + 0.0130731 Triglucosyl-1,2 diisoheptadecanoylglycerol + 0.0307221 Triglucosyl-1,2 dianteisoheptadecanoylglycerol + 0.00202523 Triglucosyl-1,2 diisotetradecanoylglycerol + 0.0345623 Triglucosyl-1,2 diisopentadecanoylglycerol + 0.0585539 Triglucosyl-1,2 dianteisopentadecanoylglycerol + 0.00819188 Triglucosyl-1,2 diisohexadecanoylglycerol + 0.0342389 Diisoheptadecanoylphosphatidylglycerol + 0.0804838 Dianteisoheptadecanoylphosphatidylglycerol + 0.00550976 Diisotetradecanoylphosphatidylglycerol + 0.0927524 Diisopentadecanoylphosphatidylglycerol + 0.157168 Dianteisopentadecanoylphosphatidylglycerol + 0.0217076 Diisohexadecanoylphosphatidylglycerol + 0.0292466 Diglucosyl-1,2 dipalmitoylglycerol + 0.00710852 Diglucosyl-1,2 dimyristoylglycerol + 0.0100837 Diglucosyl-1,2 distearoylglycerol + 0.0216267 Diglucosyl-1,2 diisoheptadecanoylglycerol + 0.0508329 Diglucosyl-1,2 dianteisoheptadecanoylglycerol + 0.00339964 Diglucosyl-1,2 diisotetradecanoylglycerol + 0.057705 Diglucosyl-1,2 diisopentadecanoylglycerol + 0.0977851 Diglucosyl-1,2 dianteisopentadecanoylglycerol + 0.0136127 Diglucosyl-1,2 diisohexadecanoylglycerol + 0.0226171 Monoglucosyl-1,2 dipalmitoylglycerol + 0.00557848 Monoglucosyl-1,2 dimyristoylglycerol + 0.00769467 Monoglucosyl-1,2 distearoylglycerol + 0.0166061 Monoglucosyl-1,2 diisoheptadecanoylglycerol + 0.0390292 Monoglucosyl-1,2 dianteisoheptadecanoylglycerol + 0.00266797 Monoglucosyl-1,2 diisotetradecanoylglycerol + 0.0449513 Monoglucosyl-1,2 diisopentadecanoylglycerol + 0.0761584 Monoglucosyl-1,2 dianteisopentadecanoylglycerol + 0.0105264 Monoglucosyl-1,2 diisohexadecanoylglycerol + 0.00575028 Palmitoyllysylphophatidylglycerol + 0.00140149 Myristoyllysylphophatidylglycerol + 0.00197612 Stearoyllysylphophatidylglycerol + 0.0042445 Isoheptadecanoyllysylphophatidylglycerol + 0.00997457 Anteisoheptadecanoyllysylphophatidylglycerol + 0.000670226 Isotetradecanoyllysylphophatidylglycerol + 0.0113611 Isopentadecanoyllysylphophatidylglycerol + 0.0192478 Anteisopentadecanoyllysylphophatidylglycerol + 0.00267606 Isohexadecanoyllysylphophatidylglycerol + 0.00120806 Palmitoylcardiolipin (B. subtilis) + 0.000299945 Myristoylcardiolipin (B. subtilis) + 0.000408685 Stearoylcardiolipin (B. subtilis) + 0.00088427 Isoheptadecanoylcardiolipin (B. subtilis) + 0.00207778 Anteisoheptadecanoylcardiolipin (B. subtilis) + 0.00240926 Isopentadecanoylcardiolipin (B. subtilis) + 0.00408078 Anteisopentadecanoylcardiolipin (B. subtilis) + 0.000562093 Isohexadecanoylcardiolipin (B. subtilis) <=> Lipid composition of B. subtilis | not balanced as written (CPDFORMERROR)
rxn13643 | glycogen synthase (ADPGlc) | ADPglucose => ADP + H+ + Glycogen | not balanced as written (MI:C:18/H:32/O:16)
rxn13647 | nitrite Reductase (Ubiquinole-8, periplasm) | H+ + Nitrite + 3 Ubiquinol-8 <=> 2 H2O + NH3 + 3 Ubiquinone-8 | BiGG NTRIR3pp; also called nitrite Reductase (Ubiquinole-8)
rxn13648 | nitrite Reductase (Menaquinole-8, periplasm) | H+ + Nitrite + 3 Menaquinol 8 => 2 H2O + NH3 + 3 Menaquinone 8 | BiGG NTRIR4pp; also called nitrite Reductase (Menaquinole-8)
rxn13652 | acyl-[acyl-carrier-protein] synthetase | ATP + fa6 + ACP <=> PPi + AMP + Iso-C16:0 ACP | BiGG AACPS12; not balanced as written (MI:C:-11/H:-21/N:-2/O:-7/P:-1/R:-1/S:-1/X:1|CI:2)
rxn13661 | S-adenosylmethione:2-demthylmenaquinone methyltransferase (menaquinone 7) | S-Adenosyl-L-methionine + 2dmmq7 <=> S-Adenosyl-homocysteine + H+ + Menaquinone 7 | BiGG AMMQT7_2; not balanced as written (MI:C:25/H:40)
rxn13662 | S-adenosylmethione:menaquinone methyltransferase (methylmenaquinone 7) | S-Adenosyl-L-methionine + Menaquinone 7 <=> S-Adenosyl-homocysteine + H+ + methylmenaquinone 7 | BiGG AMMQT7_3
rxn13670 | Fatty acid biosynthesis (n-C15:1) | 11 NADPH + 17 H+ + Propionyl-CoA + 6 Malonyl-acyl-carrierprotein- <=> 6 H2O + 11 NADP + CoA + 6 CO2 + 5 ACP + pentadecenoyl-ACP (C15:1ACP) | BiGG C151SN; not balanced as written (MI:C:-11/H:-27/N:-2/O:-7/P:-1/R:-1/S:-1/X:1|CI:-4)
rxn13675 | Fatty acid biosynthesis (n-C5:0) | 2 NADPH + 3 H+ + Propionyl-CoA + Malonyl-acyl-carrierprotein- <=> H2O + 2 NADP + CoA + CO2 + Fatty Acid (n-C5:0 ACP) | BiGG C50SN; not balanced as written (MI:C:-11/H:-22/N:-2/O:-7/P:-1/R:-1/S:-1/X:1|CI:1)
rxn13680 | CMP-8-amino-3,8-dideoxy-D-manno-oct-2-ulosonic acid synthase | NAD + L-Glutamate + CMP-KDO <=> NADH + 2-Oxoglutarate + H+ + CMP-8-amino-3,8-dideoxy-D-manno-oct-2-ulosonic acid | BiGG CKDOAS; not balanced as written (CI:1)
rxn13682 | Oxygen Independent coprop or phyrinogen-III oxidase | 2 NADPH + 2 S-Adenosyl-L-methionine + CoproporphyrinogenIII + 2 ferrodoxin (oxidized form 4:2) <=> 2 NADP + 2 CO2 + 2 L-Methionine + 2 H+ + ProtoporphyrinogenIX + 2 5'-Deoxyadenosine + 2 ferrodoxin (reduced form 4:2) | BiGG CPPPGOAN; not balanced as written (CI:4)
rxn13694 | DNA replication, Shewanella Oneidensis | 100 H2O + 100 ATP + 27 dATP + 23 dGTP + 23 dCTP + 27 TTP <=> 100 ADP + 100 Phosphate + 100 PPi + 100 H+ + DNA, Shewanella oneidensis MR-1 | BiGG DNASYN_Son; not balanced as written (CI:100)
rxn13695 | Endotoxin Synthesis (lauroyl transferase) | Dodecanoyl-ACP + Kdo8N-lipid IV(A) <=> ACP + Kdo8N-lipid IV(A) with laurate | BiGG EDTXS5
rxn13696 | Endotoxin Synthesis (myristoyl transferase) | Myristoyl-ACP + Kdo8N-lipid IV(A) with laurate <=> ACP + Kdo8N-lipid (A) | BiGG EDTXS6
rxn13697 | Fatty acid oxidation (tetradecanoate:ubiquinone) | 6 H2O + ATP + 6 NAD + 7 CoA + Myristic acid + 6 Ubiquinone-8 => 6 NADH + PPi + AMP + 7 Acetyl-CoA + 6 H+ + 6 Ubiquinol-8 | BiGG FAO5
rxn13698 | Fatty acid oxidation (hexadecanoate:ubiquinone) | 7 H2O + ATP + 7 NAD + 8 CoA + Palmitate + 7 Ubiquinone-8 => 7 NADH + PPi + AMP + 8 Acetyl-CoA + 7 H+ + 7 Ubiquinol-8 | BiGG FAO6
rxn13699 | Fatty acid oxidation (octadecanoate:ubiquinone) | 8 H2O + ATP + 8 NAD + 9 CoA + ocdca + 8 Ubiquinone-8 => 8 NADH + PPi + AMP + 9 Acetyl-CoA + 8 H+ + 8 Ubiquinol-8 | BiGG FAO7
rxn13713 | 4-hydroxybutyrate CoA transferase | Butyryl-CoA + 4-Hydroxybutanoate <=> Butyrate + 4-Hydroxybutyryl-CoA | BiGG HBUTCT
rxn13721 | LPS synthesis | ATP + 3 UDP-galactose + UDP-N-acetyl-D-galactosamine + ADP-D-glycero-D-manno-heptose + Kdo8N-lipid (A) <=> 2 ADP + 3 UDP + 6 H+ + UMP + lps (S. oneidensis MR-1) | BiGG LPSSYN_SO; not balanced as written (CI:3)
rxn13725 | 8-amino 3,8-dideoxy-D-manno-octulosonic acid transferase | Lipid A disaccharide + CMP-8-amino-3,8-dideoxy-D-manno-oct-2-ulosonic acid <=> CMP + H+ + Kdo8N-lipid IV(A) | BiGG MOAT3; not balanced as written (MI:H:-1/O:3/P:1|CI:1)
rxn13731 | nicotinate-nucleotide-dimethylbenzimidazole phosph or ibosyltransferase | Riboflavin <=> Dimethylbenzimidazole + Unknown Product | BiGG NNDMBRT2
rxn13736 | Phosphatidic acid synthase (S. oneidensis) | Glycerol-3-phosphate + 0.25 Octadecenoyl-ACP + 0.38 Hexadecenoyl-ACP + 0.02 Octadecanoyl-ACP + 0.13 Palmitoyl-ACP + 0.13 Iso-C17:0 ACP + 0.07 Iso-C13:0 ACP + 0.12 Iso-C14:0 ACP + 0.33 iso-C15:0 ACP + 0.15 Iso-C16:0 ACP + 0.03 heptadecanoyl-ACP (n-C17:0ACP) + 0.25 heptadecenoyl ACP (C17:1ACP) + 0.02 pentadecanoyl-ACP (n-C15:0ACP) + 0.12 pentadecenoyl-ACP (C15:1ACP) <=> 1,2-diacyl-sn-glycerol 3-phosphate + 2 ACP | BiGG PASYN_SO_Aerobic; not balanced as written (MI:C:-16.610/H:-33.660/N:2.440/O:8.540/P:1.220/R:3.220/S:1.220/X:-1.220|CI:-3.070)
rxn13737 | Peptidoglyan subunit crosslinking reaction | PeptidoglycansubunitofEscherichiacoli <=> D-Alanine + Peptidoglycan subunit crosslinked | BiGG PEPTIDOXe; not balanced as written (CI:2)
rxn13738 | Phospholipase PE (S. oneidensis) | H2O + Phosphatidylethanolamine <=> 0.065 Palmitate + 0.01 ocdca + 0.06 fa1 + 0.065 fa11 + 0.165 fa3 + 0.075 fa6 + 0.19 hexadecenoate + 0.125 octadecenoate + acyl-glycerophosphoethanolamine + 0.035 Iso-C13:0 + 0.015 heptadecanoate (n-C17:0) + 0.125 heptadecenoate (n-C17:1) + 0.06 pentadecenoate (n-C15:1) + 0.01 pentadecanoate (n-C15:0) | BiGG PLIPPE_SO; not balanced as written (MI:C:15.015/H:29.030/R:-1|CI:-0.755)
rxn13739 | Phospholipase PG (S. oneidensis) | H2O + Phosphatidylglycerol <=> 0.065 Palmitate + 0.01 ocdca + 0.06 fa1 + 0.065 fa11 + 0.165 fa3 + 0.075 fa6 + 0.19 hexadecenoate + 0.125 octadecenoate + acyl-glycerophosphoglycerol + 0.035 Iso-C13:0 + 0.015 heptadecanoate (n-C17:0) + 0.125 heptadecenoate (n-C17:1) + 0.06 pentadecenoate (n-C15:1) + 0.01 pentadecanoate (n-C15:0) | BiGG PLIPPG_SO; not balanced as written (MI:C:15.015/H:29.030/R:-1|CI:-0.755)
rxn13742 | Protein Synthesis, S. oneidensis | 19974 H2O + 19944 GTP + 1083 L-Alanyl-tRNA + 777 L-Leucyl-tRNA + 449 L-Arginyl-tRNA + 524 Gln-tRNA(Gln) + 934 Glycyl-tRNA(Gly) + 257 L-Methionyl-tRNA + 598 L-Seryl-tRNA(Ser) + 596 L-Valyl-tRNA(Val) + 436 L-Prolyl-tRNA(Pro) + 253 L-Tyrosyl-tRNA(Tyr) + 660 L-Aspartyl-tRNA(Asp) + 612 L-Glutamyl-tRNA-Glu + 177 L-Histidyl-tRNA(His) + 566 L-Threonyl-tRNA(Thr) + 107 L-Cysteinyl-tRNA(Cys) + 506 L-Isoleucyl-tRNA(Ile) + 507 Asn-tRNA(Asn) + 330 L-Phenylalanyl-tRNA(Phe) + 125 L-Tryptophanyl-tRNA(Trp) + 505 L-Lysine-tRNA (Lys) <=> 19944 Phosphate + 19944 GDP + 28346 H+ + 253 tRNA(Tyr) + 1083 tRNA(Ala) + 449 tRNA(Arg) + 507 tRNA(Asn) + 660 tRNA(Asp) + 107 tRNA(Cys) + 524 tRNA(Gln) + 612 tRNA-Glu + 934 tRNA(Gly) + 177 tRNA(His) + 506 tRNA(Ile) + 777 tRNA(Leu) + 505 tRNA(Lys) + 257 tRNA(Met) + 330 tRNA(Phe) + 436 tRNA(Pro) + 598 tRNA(Ser) + 566 tRNA(Thr) + 125 tRNA(Trp) + 596 tRNA(Val) + protein for shewanella MR-1 (aerobic growth) | BiGG PROTSYN_Son_aerobic; not balanced as written (MI:C:-68515/H:-122384/N:26455/O:-123461/P:-18994/R:-14788|CI:18219)
rxn13743 | RNA replication, Shewanella oneidensis | 100 H2O + 127 ATP + 23 GTP + 23 CTP + 27 UTP <=> 100 ADP + 100 Phosphate + 100 PPi + 100 H+ + RNA, Shewanella oneidensis MR-1 | BiGG RNASYN_Son; not balanced as written (CI:100)
rxn13760 | L-aspartate oxidase | L-Aspartate + Menaquinone 7 <=> Iminoaspartate + mql7 | not balanced as written (MI:C:-25/H:-42)
rxn13761 | L-aspartate oxidase | L-Aspartate + methylmenaquinone 7 <=> Iminoaspartate + methymenaquinol 7 | BiGG ASPO9
rxn13767 | F420-Reducing Hydrogenase | 2 H+ + coenzyme ferredoxin 420-2 (oxidized) <=> coenzyme ferredoxin 420-2 (reduced) | not balanced as written (CI:-2)
rxn13768 | Ech Hydrogenase | ferredoxin (reduced) 2[4Fe-4S] <=> ferredoxin (oxidized) 2[4Fe-4S] | not balanced as written (CI:1)
rxn13782 | Protein biosynthesis | (nothing) <=> Protein biosynthesis | not balanced as written (CPDFORMERROR)
rxn13783 | DNA replication | (nothing) <=> DNA replication | not balanced as written (CPDFORMERROR)
rxn13784 | RNA transcription | (nothing) <=> RNA transcription | not balanced as written (CPDFORMERROR)
rxn13785 | 1,2-diacyl-sn-glycerol 3-phosphate synthesis | 0.5 Glycerol-3-phosphate + 0.13 Hexadecenoyl-ACP + 0.03 Octadecanoyl-ACP + 0.33 Palmitoyl-ACP + 0.51 trans-octadec-2-enoyl-[acyl-carrier protein] <=> 0.01 1,2-diacyl-sn-glycerol 3-phosphate + ACP | not balanced as written (MI:C:-18.530/H:-33.330/O:-3.920/P:-0.490/R:0.020|CI:0.340)
rxn13786 | 1,3-diaminopropane oxidase | H2O + O2 + 1,3-Propanediamine <=> NH3 + H2O2 + H+ + 3-aminopropanaldehyde
rxn13789 | delta-aminovalerate aminotransferase | 2-Oxoglutarate + delta-aminovalerate <=> L-Glutamate + 2 H+ + 5-Oxopentanoate | not balanced as written (CI:2)
rxn13792 | S-2-hydroxylauroyl-ACP synthase | 0.5 O2 + Dodecanoyl-ACP <=> 2-hydroxydodecanoyl-[acyl-carrier protein] | not balanced as written (MI:C:-11/H:-21/N:-2/O:-7/P:-1/R:-1/S:-1/X:1|CI:2)
rxn13793 | S-2-hydroxymyristoyl-ACP synthase | 0.5 O2 + Myristoyl-ACP <=> S-2-hydroxymyristoyl-[acyl-carrier protein] | not balanced as written (MI:C:-11/H:-21/N:-2/O:-7/P:-1/R:-1/S:-1/X:1|CI:2)
rxn13795 | 3-aminopropanaldehyde dehydrogenase | H2O + NAD + 3-aminopropanaldehyde <=> NADH + H+ + beta-Alanine
rxn13796 | unknown enzyme | H2O + beta-hydroxydecanoyl-beta-hydroxydecanoyl-S-CoA <=> CoA + 3-hydroxydecanoyl-3-hydroxydecanoate | not balanced as written (CI:-4)
rxn13798 | probable phenazine-specific methyltransferase | S-Adenosyl-L-methionine + H+ + phenazine-1-carboxylic acid <=> S-Adenosyl-homocysteine + 5-methylphenazine-1-carboxylic acid betaine | not balanced as written (CI:-1)
rxn13803 | Glutamine transaminase | Pyridoxal phosphate + L-Glutamate <=> 2-Oxoglutarate + Pyridoxamine phosphate | dG'0 0.6 +/- 0.5 kcal/mol (eQuilibrator)
rxn13804 | alcohol dehydrogenase (ethanol, ubq8) | Ethanol + Q <=> Acetaldehyde + Ubiquinol-8 | not balanced as written (MI:C:30/H:48)
rxn13805 | Poly(beta-d-mannuronate) lyase precursor | 2 GDP-D-mannuronate <=> 2 GDP + Alginate | not balanced as written (MI:C:-6/H:-9/O:-6/R:2|CI:-1)
rxn13806 | alginate o-acetyltransferase | Acetyl-ACP + Epimerized Alginate Dimer <=> ACP + Acetylated Alginate
rxn13807 | alginate-c5-mannuronan-epimerase | Alginate <=> Epimerized Alginate Dimer | not balanced as written (MI:C:6/H:9/O:6/R:-2|CI:1)
rxn13810 | arsenate reductase | Arsenate + glutaredoxin (reduced) <=> Arsenite + Glutaredoxin disulfide | not balanced as written (MI:C:14/H:22/N:5/O:9/R:-2|CI:-1)
rxn13812 | L-aspartate oxidase | FAD + L-Aspartate + Glycerone-phosphate => 2 H2O + Phosphate + H+ + FADH2 + Quinolinate
rxn13815 | CDPdiacylglycerol:sn-glycerol-3-phosphate 3-phosphatidyltransferase reversible | Glycerol-3-phosphate + 0.02 CDP-diacylglycerol <=> CMP + H+ + 0.02 Phosphatidylglycerophosphate | not balanced as written (MI:C:5.880/H:5.880/N:2.940/O:1.960|CI:0.980)
rxn13816 | CDPdiacylglycerol-serine O-phosphatidyltransferase reversible | L-Serine + 0.02 CDP-diacylglycerol <=> CMP + H+ + 0.02 ps_BS | not balanced as written (MI:C:5.880/H:5.880/N:1.960/O:4.900/P:0.980|CI:-0.980)
rxn13817 | cardiolipin synthetase | 0.02 CDP-diacylglycerol + 0.02 Phosphatidylglycerol <=> CMP + H+ + 0.02 Cardiolipin | not balanced as written (MI:C:8.820/H:12.740/N:2.940/O:7.840/P:0.980|CI:-0.980)
rxn13818 | cardiolipin synthase reversible | 0.04 Phosphatidylglycerol <=> Glycerol + 0.02 Cardiolipin | not balanced as written (MI:C:2.940/H:7.840/O:2.940)
rxn13819 | carboxyphosphonoenolpyruvate phosphonomutase | CO2 + (Hydroxyphosphinyl)pyruvate => Carboxyphosphonoenolpyruvate + 0.5 H2 | not balanced as written (CI:1)
rxn13824 | dihydoorotic acid dehydrogenase (quinone8) | S-Dihydroorotate + Q <=> Orotate + Ubiquinol-8 | not balanced as written (MI:C:30/H:48)
rxn13825 | Diamine oxidase | O2 + Cadaverine => NH3 + H2O2 + Piperideine
rxn13826 | dimethylallyltranstransferase | Isopentenyldiphosphate + DMPP => PPi + Geranyldiphosphate | not balanced as written (MI:C:-7/H:-10/I:-1/N:-2/O:7/P:2|CI:-3)
rxn13833 | Fuc2NAc-PP-undecap synthesis | Undecaprenylphosphate + UDP-N-acetyl fucosamine <=> UMP + Fuc2NAc-PP-Undecaprenyl
rxn13835 | glycerol-3-phosphate dehydrogenase (ubiquinone-8) | Glycerol-3-phosphate + Q <=> Glycerone-phosphate + Ubiquinol-8 | not balanced as written (MI:C:30/H:48)
rxn13838 | Hexadecanoyl-[acyl-carrier protein]:malonyl-CoA  C-acyltransferase | NAD + Palmitoyl-ACP <=> NADH + H+ + Hexadecenoyl-ACP | not balanced as written (CI:1)
rxn13839 | hydrogenobyrinic acid a,c-diamide cobaltochelatase | H2O + ATP + NADH + Co2+ + Hydrogenobyrinate diamide <=> NAD + ADP + Phosphate + 2 H+ + Cob(II)yrinate diamide | not balanced as written (MI:-:1/H:-2|CI:-1)
rxn13840 | (3R)-3-Hydroxypalmitoyl-[acyl-carrier-protein] hydro-lyase | 2 H+ + R-3-hydroxypalmitoyl-acyl-carrierprotein- <=> H2O + Hexadecenoyl-ACP | not balanced as written (CK|CI:-1)
rxn13841 | HHQ synthesis | H+ + Anthranilate + 3-oxodecanoyl-acp <=> H2O + CO2 + ACP + 2-heptyl-4-quinolone
rxn13843 | (3R)-3-Hydroxyoctadecanoyl-[acyl-carrier-protein] hydro-lyase | (3R)-3-Hydroxyoctadecanoyl-[acyl-carrier protein] <=> H2O + trans-octadec-2-enoyl-[acyl-carrier protein] | not balanced as written (MI:C:11/H:20/N:2/O:7/P:1/R:1/S:1/X:-1|CI:-1)
rxn13844 | (3R)-3-Hydroxyoctadecanoyl-[acyl-carrier-protein]:NADP+ oxidoreductase | NADPH + H+ + 3-Oxostearoyl-[acp] <=> NADP + (3R)-3-Hydroxyoctadecanoyl-[acyl-carrier protein] | not balanced as written (MI:C:-11/H:-21/N:-2/O:-7/P:-1/R:-1/S:-1/X:1|CI:2)
rxn13845 | homoserine lactonase | H2O + homoserine lactone <=> L-Homoserine | not balanced as written (CPDFORMERROR)
rxn13846 | (3R)-3-Hydroxypalmitoyl-[acyl-carrier-protein] hydro-lyase | HMA <=> H2O + Tetradecenoyl-ACP
rxn13847 | Threonine dehydrogenase | CoA + L-Threonine <=> Acetyl-CoA + Glycine + H2 | dG'0 -21.0 +/- 1.9 kcal/mol (dGPredictor)
rxn13848 | L-Lactate dehydrogenase (ubiquinone) | L-Lactate + Q <=> Pyruvate + Ubiquinol-8 | not balanced as written (MI:C:30/H:48)
rxn13850 | Myristoyl-[acyl-carrier protein] synthase | NADH + 2 H+ + Tetradecenoyl-ACP <=> NAD + Myristoyl-ACP | not balanced as written (CI:-2)
rxn13852 | Malate dehydrogenase (ubiquinone 8 as acceptor) | L-Malate + Q <=> Oxaloacetate + Ubiquinol-8 | not balanced as written (MI:C:30/H:48)
rxn13857 | NADH dehydrogenase (ubiquinone-8 ) | NADH + H+ + Q <=> NAD + Ubiquinol-8 | not balanced as written (MI:C:30/H:48)
rxn13858 | NADPH quinone oxidoreductase | NADPH + H+ + Q <=> NADP + Ubiquinol-8 | not balanced as written (MI:C:30/H:48)
rxn13859 | NAPRTase | H+ + PRPP + NAC => PPi + Nicotinate ribonucleotide | not balanced as written (MI:C:-11/H:-14/N:-1|CI:-1)
rxn13861 | nicotinate-nucleotide-dimethylbenzimidazole phosphoribosyltransferase | H+ + alpha-Ribazole 5'-phosphate + NAC => Nicotinate ribonucleotide + Dimethylbenzimidazole | not balanced as written (MI:C:11/H:14/N:1|CI:1)
rxn13863 | nitric-oxide reductase | 2 NO + Ubiquinol-8 <=> H2O + Nitrous oxide + Q | not balanced as written (MI:C:-30/H:-48)
rxn13864 | nitrous-oxide reductase precursor | Nitrous oxide + Ubiquinol-8 <=> H2O + N2 + Q | not balanced as written (MI:C:-30/H:-48)
rxn13866 | alpha 1,3-glucosyltransferase | UDP-galactose + Pseudomonas aeruginosa LPS core precursor 2+KDO2-lipidA <=> UDP + Pseudomonas aeruginosa LPS core precursor 3+KDO2-lipidA | not balanced as written (CI:-1)
rxn13867 | alpha 1,3-glucosyltransferase | 3 UDP-glucose + Pseudomonas aeruginosa LPS core precursor 3+KDO2-lipidA <=> 3 UDP + Pseudomonas aeruginosa LPS core precursor 4+KDO2-lipidA | not balanced as written (CI:-3)
rxn13868 | L-rhamnotransferase | 2 dTDP-rhamnose + Pseudomonas aeruginosa LPS core precursor 4+KDO2-lipidA <=> 2 dTDP + Pseudomonas aeruginosa LPS core precursor 5+KDO2-lipidA | not balanced as written (CI:-2)
rxn13869 | b-D-glucosyltransferase | UDP-glucose + Pseudomonas aeruginosa LPS core precursor 5+KDO2-lipidA <=> UDP + Pseudomonas aeruginosa LPS core precursor 6+KDO2-lipidA | not balanced as written (CI:-1)
rxn13870 | Pseudomonas aeruginosa LPS lumped 2,4,and 6 heptokinases | 3 ATP + Pseudomonas aeruginosa LPS core precursor 6+KDO2-lipidA <=> 3 ADP + 3 H+ + Pseudomonas aeruginosa LPS core precursor 7+KDO2-lipidA | not balanced as written (CI:6)
rxn13871 | Pseudomonas aeruginosa LPS lumped L-ala and CONH2 addition reaction | L-Alanine + Carbamoylphosphate + Pseudomonas aeruginosa LPS core precursor 7+KDO2-lipidA <=> H2O + Phosphate + Pseudomonas aeruginosa LPS core+KDO2-lipidA
rxn13872 | Pseudomonas Lipid A Reaction | Dodecanoyl-ACP + 2-hydroxydodecanoyl-[acyl-carrier protein] + Pseudomonas aeruginosa Lipid A precursor <=> 2 ACP + Pseudomonas aeruginosa Lipid A | not balanced as written (MI:C:11/H:21/N:2/O:6/P:1/R:1/S:1/X:-1|CI:-2)
rxn13873 | Pseudomonas lipid A reaction 2 | 2 Dodecanoyl-ACP + Pseudomonas aeruginosa Lipid A precursor <=> 2 ACP + Pseudomonas aeruginosa Lipid A
rxn13874 | pseudomonas Lipid A disaccaride synthase | Pseudomonas aeruginosa Lipid X + UDP-2-NH-(3OH-C12:0),3-O-(3OH-C10:0)glucosamine <=> UDP + H+ + Pseudomonas Lipid A Disaccharide | not balanced as written (CI:-2)
rxn13876 | Pseudomonas aeruginosa LPS A-band synthesis | Pseudomonas aeruginosa LPS core+KDO2-lipidA + Rha-(a1,2)-Rha-(a1,3)-Rha-(a1,3)-Rha-(a1,3)-N-acetylglucosamine pyrophosphorylundecaprenol <=> Bactoprenyl diphosphate + Pseudomonas aeruginosa A-band lipopolysaccharide | not balanced as written (CI:-3)
rxn13877 | Pseudomonas aeruginosa LPS B band synthesis | Pseudomonas aeruginosa LPS core+KDO2-lipidA + Man(2NAc3N)(3,-CH3C=NH)A-(beta1,4)-Man(2NAc3NAc)A-(beta1,3)-Fuc2NAc-PP-Undecaprenyl <=> Bactoprenyl diphosphate + Pseudomonas aeruginosa B-band lipopolysaccharide | not balanced as written (CI:-3)
rxn13878 | 3-deoxy-D-manno-octulosonic acid transferase | CMP-KDO + Pseudomonas aeruginosa Lipid A <=> CMP + H+ + Pseudomonas aeruginosa KDO-lipidA | not balanced as written (CI:1)
rxn13879 | 3-deoxy-D-manno-octulosonic acid transferase | CMP-KDO + Pseudomonas aeruginosa KDO-lipidA <=> CMP + H+ + Pseudomonas aeruginosa KDO2-lipidA | not balanced as written (CI:1)
rxn13880 | Pseudomonas Tetraacyldisaccharide 4'kinase | ATP + Pseudomonas Lipid A Disaccharide <=> ADP + H+ + Pseudomonas aeruginosa Lipid A precursor | not balanced as written (CI:2)
rxn13881 | Pseudomonas UDP-3-O-(acyl)glucosamine acyltransferase | D-3-Hydroxydodecanoyl-[acp] + UDP-3-O-(3OH-C10:0)-D-glucosamine <=> ACP + UDP-2-NH-(3OH-C12:0),3-O-(3OH-C10:0)glucosamine
rxn13882 | acyl-[acyl-carrier-protein]-UDP-N-acetylglucosamine O-acyltransferase | UDP-N-acetylglucosamine + (R)-3-Hydroxydecanoyl-[acyl-carrier protein] <=> ACP + UDP-3-O-(3OH-C10:0)-N-acetylglucosamine | not balanced as written (CI:2)
rxn13883 | UDP-3-0-acyl N-acetylglucosamine deacetylase | H2O + UDP-3-O-(3OH-C10:0)-N-acetylglucosamine <=> Acetate + UDP-3-O-(3OH-C10:0)-D-glucosamine | not balanced as written (CI:-1)
rxn13884 | UDP-sugar hydrolase | H2O + UDP-2-NH-(3OH-C12:0),3-O-(3OH-C10:0)glucosamine <=> 2 H+ + UMP + Pseudomonas aeruginosa Lipid X
rxn13885 | phenazine-1-carboxylic acid synthesis, step 3 | 2 trans-2,3-dihydro-3-hydroxyanthranilic acid => 2 H2O + CO2 + 7 H+ + phenazine-1-carboxylic acid | not balanced as written (CI:6)
rxn13887 | Phosphatidylglycerophosphate phosphohydrolase | H2O + 0.02 Phosphatidylglycerophosphate <=> Phosphate + 0.02 Phosphatidylglycerol | not balanced as written (MI:H:-0.980/O:2.940/P:0.980|CI:-1.960)
rxn13888 | poly(3-hydroxyalkanoic acid) synthase | 2 (S)-Hydroxydecanoyl-CoA <=> CoA + beta-hydroxydecanoyl-beta-hydroxydecanoyl-S-CoA | not balanced as written (CI:4)
rxn13889 | phosphatidate cytidylyltransferase reversible | CTP + H+ + 0.02 1,2-diacyl-sn-glycerol 3-phosphate <=> PPi + 0.02 CDP-diacylglycerol | not balanced as written (MI:C:-8.820/H:-11.760/N:-2.940/O:-6.860/P:-0.980)